lncRNA-PACER upregulates COX-2 and PGE2 through the NFKB pathway to promote the proliferation and invasion of colorectal-cancer cells
lncRNA-PACER upregulates COX-2 and PGE2 through the NF-κB pathway to promote the proliferation and invasion of colorectal-cancer cells. Peng Sun, et al. Gastroenterol Rep (Oxf). 2021 Jun;9(3):257-268. PMC8309685, F6

LPS, TNF-α, and other physiological or non-physiological stimuli regulate the phosphorylation and subsequent degradation of IκB, and the subsequent nuclear translocation of NF-κB. The homologous dimer of NF-κB1, which comprises two p50 subunits, is inactive for COX-2 transcription because of the lack of an activated domain. PACER physically interacts and sequesters excessive p50, and transforms the homologous dimer p50/p50 into a p65/p50 heterodimer with transcription activity, thus activating the transcription of COX-2. Increased COX-2 enhances PGE2 synthesis, which promotes the proliferation, invasion, and metastasis of CRC cells. In turn, the high expression of PGE2 decreases PACER expression and provides a negative feedback. PACER, p50-associated cyclooxygenase-2 extragenic RNA; COX-2, cyclooxygenase-2; CRC, colorectal cancer; LPS, lipopolysaccharide; NF-κB, nuclear factor kappa B.

Candidate Homo sapiens genes, from OCR of the figure and alias matching: CD40, ARHGEF7, ASCC1, H3P40, NFKB1, WDTC1, RUBCNL, PACERR, PTGS2, IRF6, ATP8A2
